Caption: The PI3K-AKT cell signaling pathway of insulin and glucose utilization, which is one of the most significant intracellular signaling cascades involving phosphorylation of mediators (a). The muscle (b), liver (c) and adipose tissue (d) are the three main target organs of insulin action. Insulin enhances protein synthesis via the mTORC1 pathway, which facilitates muscle growth and repair (b). Once the PI3K-AKT pathway is triggered, it leads to the activation of glycogen synthase and in turn the formation of glycogen in hepatocytes. Concomitantly, insulin suppresses lipolysis and encourages fatty acid synthesis (c). Insulin can also enhance lipid storage, known as de novo lipogenesis—through mechanisms such as upregulation of the activity of lipogenic enzymes like fatty acid synthase and acetyl-CoA carboxylase and the inhibition of the breakdown of triglycerides. The arrows in the flow chart are used to describe the directions of the chemical reactions in the signaling pathway. The ↑ and ↓ arrow symbols, displayed next to glycogen synthase, lipogenic enzymes and lipolysis refer to an increase in glycogen synthase and lipogenic enzymes, as well as decrease in lipolysis, respectively
Paper: The Pathophysiological Mechanism and Clinical Treatment of Polycystic Ovary Syndrome: A Molecular and Cellular Review of the Literature. Kai-Jung Chang, et al. Int J Mol Sci. 2024 Aug;25(16). PMC11354688, F7
Pathway figure: PI3K-AKT cell signaling pathway of insulin and glucose utilization, which is one of the most significant intracellular signaling cascades involving phosphorylation of mediators (a)
